Organism: Homo sapiens

Steps:

Reaction 1: PI4P transports from the Golgi membrane to the plasma membrane
Inputs: PI4P [Golgi membrane]
Outputs: PI4P [plasma membrane]
Phosphatidylinositol 4-phosphate (PI4P) translocates from the Golgi membrane to the plasma membrane via a secretory vesicle mechanism (Szentpetery et al. 2010, Godi et al. 2004, Hammond et al. 2009).
Where:
  PI4P = 1-phosphatidyl-1D-myo-inositol 4-phosphate
Evidence (PubMed): 15107860, 19508231, 20404150
Follows, from another pathway: PI is phosphorylated to PI4P by PI4KA/2A/2B at the Golgi membrane; PI is phosphorylated to PI4P by PI4KB at the Golgi membrane; PI(3,4)P2 is dephosphorylated to PI4P by TPTE2 at the Golgi membrane; PI(4,5)P2 is dephosphorylated to PI4P by OCRL/INPP5E at the Golgi membrane
Leads on, in another pathway, to: PI4P is phosphorylated to PI(4,5)P2 by PIP5K1A-C at the plasma membrane; PI4P is dephosphorylated to PI by SYNJ at the plasma membrane; PI4P is phosphorylated to PI(3,4)P2 by PI3K3C[2] at the plasma membrane

Pathway: PIPs transport between Golgi and plasma membranes
Reactome R-HSA-1660510; GO: phospholipid translocation (GO:0045332)

Parent pathway: PI Metabolism

A secretory vesicle containing primarily containing the phospholipid phosphatidylinositol 4-phosphate (PI4P) is exported from the Golgi membrane to the plasma membrane (Szentpetery et al. 2010, Godi et al. 2004, Hammond et al. 2009).
Evidence (PubMed): 15107860, 19508231, 20404150